CCDC159: pathway-derived functional interactions
Reactome functional interaction network. Organism: Homo sapiens.

- CCDC159 is acted on by [expression control] FOXA1.